The microRNA biogenesis pathway
SNPing cancer in the bud: microRNA and microRNA-target site polymorphisms as diagnostic and prognostic biomarkers in cancer. David W. Salzman, et al. Pharmacol Ther. ;137(1):55-63. PMC3546232, F1

Candidate Homo sapiens genes, from OCR of the figure and alias matching: DROSHA, DICER1, FBXW7
